A drug

## Properties
* Formula: C15H23NO4
* Exact mass: 281.1627
* Mol weight: 281.35

## Efficacy
* Antipsoriatic

The drug described above: Cycloheximide (USAN)
KEGG drug D03625
Also called: Cicloheximide (INN)

## Comment
* Same as: C06685

## Cross-references
* CAS: 66-81-9
* PubChem: 17397729
* PDB-CCD: 3HE[PDBj]
* LigandBox: D03625
* NIKKAJI: J107.994H
